RBM28 (Homo sapiens): relations recorded in Comparative Toxicogenomics Database
Pathway Commons computed the links between genes from records about chemicals. Many just mean that two genes share a chemical or a treatment in the cited papers.

RBM28 has its state changed by CXCL8 [PMID 25435355, 28238931]; HSPA1A [PMID 25435355, 31730894]; OGA.
RBM28 is affected by CGP 52608 [PMID 28238834]; N(alpha)-methyl-L-tryptophan [PMID 31054353]; Resveratrol [PMID 23557933]; aflatoxin B1 [PMID 27153756]; all-trans-retinoic acid [PMID 33167477]; benzo[a]pyrene [PMID 25435355, 27901495]; cadmium dichloride [PMID 23741332, 26472689]; copper(II) sulfate [PMID 19549813]; cyclosporin A [PMID 20106945, 25562108]; enzyme inhibitor [PMID 23301498]; hydrogen peroxide [PMID 20044591]; nickel atom [PMID 24768652, 25583101]; ribonucleotide; valproic acid [PMID 25979313].
RBM28 is in a complex with RORA.